Curated chemical-gene interactions, Comparative Toxicogenomics Database
Organism: Homo sapiens

Interactions in context:
- DCK protein results in increased metabolism of the compound (PMID 9586059)
- the compound promotes the reaction [N(2)-furfuryl-deoxyguanosine results in increased stability of POLK protein] (PMID 28823149)
- N-(2'-deoxyguanosin-8-yl)-3-aminobenzanthrone inhibits the reaction [POLK protein binds to the compound] (PMID 31286773)
- POLK protein binds to the compound (PMID 31286773)

Effects on cell and tissue processes:
- [Isoniazid affects cytosine metabolic process] which results in decreased abundance of the compound, in Hep G2 Cells (PMID 40015660)
- N-(2'-deoxyguanosin-8-yl)-3-aminobenzanthrone inhibits the reaction [[POLK protein binds to the compound] which results in increased DNA-templated DNA replication] (PMID 31286773)
- [POLK protein binds to the compound] which results in increased DNA-templated DNA replication (PMID 31286773)
- [Methotrexate affects pyrimidine deoxyribonucleoside triphosphate metabolic process] which results in decreased abundance of the compound, in Melanocytes, Cell Line, Tumor (PMID 22484375)
- [Methotrexate affects pyrimidine nucleotide metabolic process] which results in increased abundance of the compound, in Lymphocytes, Cell Line, Tumor (PMID 36531023)

Compound: 2'-deoxycytidine 5'-triphosphate (MeSH C024107)
